Thermodynamics of the reactions of methylaspartate mutase (EC 5.4.99.1), NIST TECRDB

L-threo-3-methylaspartate(aq) = L-glutamate(aq)
  Barker H.A.; Rooze V.; Suzuki F.; Iodice A.A.; J. Biol. Chem.; 239 3260 (1964). Method: spectrophotometry. Buffer: Tris (0.050 mol dm-3) + HCl.
  - K' 10.7, T 303.15 K, pH 8.2, rating C